Regulon: CymR regulon
Species: Bacillus subtilis subsp. subtilis str. 168
Database: RegPrecise 3
Biological process: Cysteine metabolism
Effector: O-acetyl-L-serine; CysK, cysteine synthetase
Regulator family: Rrf2
Regulator locus tag: BSU27520
Regulog: CymR - Bacillales
Regulator type: Transcription factor
Regulation mode: repressor
Size: 32 genes in 8 operons
Method: comparative genomics reconstruction; positions are relative to the first gene's start codon

Regulated operons:
- ytlI. Site: TAATTCCTATTTGTTTACTAAGCTTTT at -125 (score 5.7). Genes: ytlI (BSU29400): Transcriptional regulator, LysR family.
- ytmI-ytmJ-ytmK-ytmL-ytmM-ytmN-ytmO-ytnI-ytnJ-rbfK-ytnL-ytnM. Site: AAAAGCTTAGTAAACAAATAGGAATTA at -54 (score 5.7). Genes: ytmI (BSU29390): Putative N-acetyltransferase; ytmJ (BSU29380): Sulfur containing amino acid ABC transporter binding lipoprotein; ytmK (BSU29370): Sulfur-containing amino acid ABC transporter binding lipoprotein; ytmL (BSU29360): Sulfur-containing amino acid ABC transporter (permease); ytmM (BSU29350): Sulfur-containing amino acid ABC transporter (permease); ytmN (BSU29340): Sulfur-containing amino-acid ABC transporter (ATP-binding protein); ytmO (BSU29330): putative monooxygenase; ytnI (BSU29320): glutaredoxin; ytnJ (BSU29310): Putative monooxygenase; rbfK (BSU29300): RNA-binding riboflavin kinase; ytnL (BSU29290): Putative aminohydrolase; ytnM (BSU29280): Hypothetical protein.
- ydbM. Site: TAATACATATTAAATTTATCGGAATTA at -45 (score 6.4). Genes: ydbM (BSU04520): Acyl-CoA dehydrogenase, short-chain specific (EC 1.3.99.2).
- yhcL. Site: TAATTCGCACTTGACCCATCGGAATTA at -73 (score 5.2). Genes: yhcL (BSU09130): Sodium-cystine symporter.
- ssuB-ssuA-ssuC-ssuD. Site: TAAAAAAGAGTTGACATATCGGAATAA at -167 (score 4.6). Genes: ssuB (BSU08830): Aliphatic sulfonate ABC transporter (ATP-binding protein); ssuA (BSU08840): Aliphatic sulfonate ABC transporter (binding lipoprotein); ssuC (BSU08850): aliphatic sulfonate ABC transporter (permease); ssuD (BSU08860): Alkanesulfonate monooxygenase (EC 1.14.14.5).
- cysK. Site: TAATACCAATACAAATAGTCGGAAATT at -39 (score 5.4). Genes: cysK (BSU00730): Cysteine synthase (EC 2.5.1.47).
- yxeK-yxeL-yxeM-yxeN-yxeO-yxeP-yxeQ. Site: TTATTCATATTAAACGACTAGGAATAT at -82 (score 5.6). Genes: yxeK (BSU39520): Putative monooxygenase; yxeL (BSU39510): Putative acetyltransferase; yxeM (BSU39500): Amino acid ABC superfamily ATP binding cassette transporter, binding protein; yxeN (BSU39490): Amino acid ABC superfamily ATP binding cassette transporter, membrane protein; yxeO (BSU39480): Amino acid ABC superfamily ATP binding cassette transporter, ABC protein; yxeP (BSU39470): Uncharacterized hydrolase; yxeQ (BSU39460): Hypothetical protein.
- yrrT-mtn-mccA-mccB-yrhC. Site: TAATCCATAGTATACTTATAGGAATTA at -49 (score 6.1). Genes: yrrT (BSU27280): SAM-dependent methyltransferase; mtn (BSU27270): 5'-methylthioadenosine nucleosidase (EC 3.2.2.16) / S-adenosylhomocysteine nucleosidase (EC 3.2.2.9); mccA (BSU27260): Cystathionine beta-synthase (EC 4.2.1.22); mccB (BSU27250): Cystathionine gamma-lyase (EC 4.4.1.1); yrhC (BSU27240): Hypothetical protein.
